MNXR160647: Transport of PheLeuAsp, Extracellular

Reaction: PMF (MNXM01) [side 1] + Phenylalanyl-Leucyl-Aspartate (MNXM744835) [side 1] = PMF (MNXM01) [side 2] + Phenylalanyl-Leucyl-Aspartate (MNXM744835) [side 2]
Mass and charge balanced. Transport between compartments.
Compounds:
- PMF (MNXM01; mnx:PMF), H, charge 1, SMILES [H+]
- Phenylalanyl-Leucyl-Aspartate (MNXM744835; biggM:pheleuasp), C19H26N3O6, charge -1, SMILES CC(C)C[C@H](NC(=O)[C@H](N)CC1=CC=CC=C1)C(=O)N[C@H](CC(=O)[O-])C(=O)O

The same reaction in each source database:
- BiGG PHELEUASPt (Transport of PheLeuAsp, Extracellular): H+ [cytosol] + Phenylalanyl-Leucyl-Aspartate [cytosol] = H+ [extracellular] + Phenylalanyl-Leucyl-Aspartate [extracellular]
- VMH PHELEUASPt: h [extracellular] + Phenylalanyl-Leucyl-Aspartate [extracellular] => h [cytosol] + Phenylalanyl-Leucyl-Aspartate [cytosol]
